Organism: Homo sapiens

Regulation collected from pathway and interaction resources:
1. AR (Androgen receptor) regulates transcription of [this gene product] [HTRIdb; PMID 20610535]

Intercellular roles and location: intracellular

Target: DQX1
Identifier: Q8TE96
Protein name: ATP-dependent RNA helicase homolog DQX1